# Kcnk10-Kcnk18 complex
Organism: Mus musculus
Source: CORUM 5.0

Subunits:
Kcnk10
Kcnk18